Reaction: NAD+ + Ephedrine <-> NADH + H+ + (R)-2-Methylimino-1-phenylpropan-1-ol (SABIO-RK)